MNXR132319: exo-alpha-sialidase

Reaction: N-acetylneuraminate (MNXM1106046) + Gal-beta1->4GlcNAc-beta1->3Gal-beta1->4GlcNAc-beta1->3Gal-beta1->4Glc-beta1->1'Cer (MNXM167774) = Neu5Ac-alpha2->3Gal-beta1->4GlcNAc-beta1->3Gal-beta1->4GlcNAc-beta1->3Gal-beta1->4Glc-beta1->1'Cer (MNXM168681) + H2O (WATER)
Not balanced or not checked.
Compounds:
- N-acetylneuraminate (MNXM1106046; chebi:35418), C11H18NO9, charge -1, SMILES CC(=O)N[C@H]1[C@H]([C@H](O)[C@H](O)CO)OC(O)(C(=O)[O-])C[C@@H]1O
- Gal-beta1->4GlcNAc-beta1->3Gal-beta1->4GlcNAc-beta1->3Gal-beta1->4Glc-beta1->1'Cer (MNXM167774; sabiorkM:29382)
- Neu5Ac-alpha2->3Gal-beta1->4GlcNAc-beta1->3Gal-beta1->4GlcNAc-beta1->3Gal-beta1->4Glc-beta1->1'Cer (MNXM168681; sabiorkM:29383)
- H2O (WATER; mnx:WATER), H2O, charge 0, SMILES [H]O[H]
EC numbers: 3.2.1.18 (exo-alpha-sialidase)

The same reaction in each source database:
- SABIO-RK 13771: H2O + Neu5Ac-alpha2->3Gal-beta1->4GlcNAc-beta1->3Gal-beta1->4GlcNAc-beta1->3Gal-beta1->4Glc-beta1->1'Cer = N-Acetylneuraminate + Gal-beta1->4GlcNAc-beta1->3Gal-beta1->4GlcNAc-beta1->3Gal-beta1->4Glc-beta1->1'Cer
